Pathway: UMP biosynthesis via salvage pathway
Organism: Corynebacterium kroppenstedtii (strain DSM 44385 / JCM 11950 / CIP 105744 / CCUG 35717)

Class: Pyrimidine metabolism

Sub-pathway: UMP from uracil
Step 1 of 1: Uracil phosphoribosyltransferase, gene upp (ckrop_1547), UniProt C4LKC1, EC 2.4.2.9
  UMP + diphosphate = 5-phospho-alpha-D-ribose 1-diphosphate + uracil [RHEA:13017]
  Cofactors: Mg(2+)
  Regulation: Allosterically activated by GTP.
  Evidence for the pathway: by sequence model
